Organism: Shewanella oneidensis (strain ATCC 700550 / JCM 31522 / CIP 106686 / LMG 19005 / NCIMB 14063 / MR-1)

Member: Putrescine N-hydroxylase, gene pubA (SO_3030), UniProt Q8ECU3, EC 1.14.13.252
  putrescine + NADPH + O2 => N-hydroxyputrescine + NADP(+) + H2O [RHEA:78815] PMID:27541336
  Cofactors: FAD
  Function: N-hydroxylating monooxygenase involved in the biosynthesis of the siderophore putrebactin (PubMed:27541336). Catalyzes the N-hydroxylation of the aliphatic diamine putrescine into N-hydroxyputrescine (NHP) (PubMed:27541336).
  Evidence for the pathway: curator inference (PMID:27541336)

Pathway: Siderophore biosynthesis in Shewanella oneidensis (strain ATCC 700550 / JCM 31522 / CIP 106686 / LMG 19005 / NCIMB 14063 / MR-1).
